MNXR165389: sterol esterase

Reaction: a fatty acid (MNXM1371144) + a sterol (MNXM740643) = a sterol ester (MNXM738601) + H2O (WATER)
Not balanced or not checked.
Compounds:
- a fatty acid (MNXM1371144; chebi:28868), CO2*, charge -1, SMILES [*]C(=O)[O-]
- a sterol (MNXM740643; chebi:15889), C19H31O*, charge 0, SMILES [*]C1CCC2C3CCC4CC(O)CCC4(C)C3CCC12C
- a sterol ester (MNXM738601; chebi:35915), C20H30O2*2, charge 0, SMILES [*]C(=O)OC1CCC2(C)C(CCC3C4CCC([*])C4(C)CCC32)C1
- H2O (WATER; mnx:WATER), H2O, charge 0, SMILES [H]O[H]
EC numbers: 3.1.1.13 (sterol esterase)

The same reaction in each source database:
- Rhea 10100: a sterol ester + H2O = a sterol + a fatty acid + H(+)
